ARF-MDM2
Signalling relations curated in SPIKE. Organism: Homo sapiens.
The ARF protein is a product of alternative splicing and alternative promoter of the locus that also transcribe the proteins INK4a-ARF locus (CDKN2A in humans). NATURE REVIEWS CANCER VOLUME 6  SEPTEMBER 2006 663 Charles J. Sherr

- Complex with members: MDM2, CDKN2A
- Downstream: ARF-MDM2 activates (+) TP53 by indirect [Sherr 2006, PMID 16915296]